(-)-Norephedrine (cpd19191) in ModelSEED biochemistry

formula C9H14NO, charge 1, mass 151.0; SMILES C[C@H]([NH3+])[C@H](O)c1ccccc1; InChIKey DLNKOYKMWOXYQA-CBAPKCEASA-O

Synonyms: (1R,2S)-(-)-norephedrine; (1R,2S)-2-amino-1-phenylpropan-1-ol; (1R,2S)-norephedrine; l-Phenylpropanolamine; norephedrine

KEGG C16719; MetaCyc CPD-9951

Formed in:
- O2 + 2 L-Ascorbate + Dextroamphetamine => H2O + 2 H+ + 2 Ascorbate radical + (-)-Norephedrine (rxn57966)
Consumed in:
- (-)-Norephedrine => 2 H+ + Cathinone (rxn39902)
- S-Adenosyl-L-methionine + (-)-Norephedrine <=> S-Adenosyl-homocysteine + H+ + Ephedrine (rxn39903)
- H2O + (-)-Norephedrine => O2 + L-Ascorbate + H+ + Dextroamphetamine (rxn41241, EC 1.14.17.1)
- (-)-Norephedrine + Acceptor <=> Cathinone + Donor-H2 (rxn47966)
- NAD + (-)-Norephedrine <=> NADH + H+ + Cathinone (rxn60269)